A lipid-related gene of Drosophila melanogaster (LIPID MAPS Proteome Database).

GO function: ceramidase activity (IEA)
GO process: ceramide metabolic process (IEA)
GO component: integral component of membrane (IEA)
Domains: Ceramidase

Name of this entry: bwa, brain washing (Drosophila melanogaster).